MNXR155410: Cytochrome c oxidase, synechocystis (2 protons periplasm)

Reaction: 4 PMF (MNXM01) [side 1] + 4 Plastocyanin(Cu+) (MNXM145921) [side 2] + O2 (MNXM735438) [side 1] = 4 PMF (MNXM01) [side 2] + 4 Plastocyanin(Cu2+) (MNXM145922) [side 2] + 2 H2O (WATER) [side 1]
Not balanced or not checked. Transport between compartments.

The same reaction in each source database:
- BiGG CYO1b2pp_syn_1 (Cytochrome c oxidase, synechocystis (2 protons periplasm)): H2O H2O [cytosol] + 2 H+ [periplasm] + 2 Plastocyanin(Cu2+) [periplasm] = 4 H+ [cytosol] + 0.5 O2 O2 [cytosol] + 2 Plastocyanin(Cu+) [periplasm]
